Type: protein
Organism: Homo sapiens

Curated causal relations that act on it:
PCDHA10 (Protocadherin alpha-10) up-regulates the activity of [this protein] by binding.
  Evidence (PMID 16697637; Homo sapiens, central nervous system): The clustered protocadherins comprise the largest subfamily of the cadherin superfamily and are predominantly expressed in the nervous system. Pcdh-alpha proteins interact with beta1-integrin to promote cell adhesion. They also form oligomers with Pcdh-gamma proteins at the same membrane sites.

PCDHA2 (Protocadherin alpha-2) up-regulates the activity of [this protein] by binding.
  Evidence (PMID 16697637; Homo sapiens, central nervous system): The clustered protocadherins comprise the largest subfamily of the cadherin superfamily and are predominantly expressed in the nervous system. Pcdh-alpha proteins interact with beta1-integrin to promote cell adhesion. They also form oligomers with Pcdh-gamma proteins at the same membrane sites.

Regulated entity: PCDHGA8
Identifier: Q9Y5G5
Protein name: Protocadherin gamma-A8